Pathway figure: Loss of NLRX1 exacerbates neural tissue damage and NFKB Signaling following brain injury
Paper: Loss of NLRX1 exacerbates neural tissue damage and NF-κB Signaling following brain injury. Michelle H. Theus, et al. J Immunol. ;199(10):3547-3558. PMC5683102, F3
Automatic matches of the figure's words to Homo sapiens gene names (unchecked): TNF, CD40, MYD88, TRAF2, FADD, TRADD, IRAK1, IRAK4, NOD1, TRAF6, CASP8, CARD10, BCL10, REL, RELB, IRF1, IFNG, BIRC3, AGT, IL10, STAT1, CCL2
Automatic matches of the figure's words to Mus musculus gene names (unchecked): Tnf, Cd40, Myd88, Traf2, Fadd, Tradd, Rip, Irak1, Irak4, Nod1, Traf6, Casp8, Card10, Bcl10, Rel, Relb, Irf1, Ifng, Birc3, Agt, Il10, Stat1, Ccl2

Caption: A) Heatmap schematic illustrating fold change in expression of all genes associated with NF-κB signaling that were identified as being significantly up- or down-regulated in the brain following TBI in Nlrx1−/− mice compared to the TBI wild type animals. Analysis was based on the ΔΔCt method, where all data was standardized to the average gene expression for a panel of 8 housekeeping genes and normalized to the respective non-lesion, contralateral region of each respective animal. Greater than a 2-fold change in gene expression was considered significant. Three randomly selected brains from each genotype and treatment group were selected and pooled for profiling studies. Pathway assessments were based on Ingenuity Pathway Analysis. (n=3 per group).
